ATM (ataxia telangiectasia mutated) (part 3 of 3)
Signalling relations curated in SPIKE. Organism: Homo sapiens.

- Downstream: ATM regulates (effect not stated) SRRM2 by phosphorylation. Shelly [Matsuoka 2007, PMID 17525332]
- Downstream: ATM regulates (effect not stated) CLASP1 by phosphorylation [Matsuoka 2007, PMID 17525332]
- Downstream: ATM regulates (effect not stated) USP24 by phosphorylation [Matsuoka 2007, PMID 17525332]
- Downstream: ATM regulates (effect not stated) FNBP4 by phosphorylation [Matsuoka 2007, PMID 17525332]
- Downstream: ATM regulates (effect not stated) ARHGEF12 by phosphorylation [Matsuoka 2007, PMID 17525332]
- Downstream: ATM regulates (effect not stated) LARP1 by phosphorylation [Matsuoka 2007, PMID 17525332]
- Downstream: ATM regulates (effect not stated) NUDCD3 by phosphorylation [Matsuoka 2007, PMID 17525332]
- Downstream: ATM regulates (effect not stated) MED13L by phosphorylation [Matsuoka 2007, PMID 17525332]
- Downstream: ATM regulates (effect not stated) ADNP by phosphorylation [Matsuoka 2007, PMID 17525332]
- Downstream: ATM regulates (effect not stated) TUT4 by phosphorylation [Matsuoka 2007, PMID 17525332]
- Downstream: ATM regulates (effect not stated) PHF3 by phosphorylation [Matsuoka 2007, PMID 17525332]
- Downstream: ATM regulates (effect not stated) ZC3H4 by phosphorylation [Matsuoka 2007, PMID 17525332]
- Downstream: ATM regulates (effect not stated) RPRD2 by phosphorylation [Matsuoka 2007, PMID 17525332] [Bennetzen 2010, PMID 20164059]
- Downstream: ATM regulates (effect not stated) SEPTIN6 by phosphorylation [Matsuoka 2007, PMID 17525332]
- Downstream: ATM regulates (effect not stated) UBXN4 by phosphorylation [Matsuoka 2007, PMID 17525332]
- Downstream: ATM regulates (effect not stated) TSPYL4 by phosphorylation [Matsuoka 2007, PMID 17525332]
- Downstream: ATM regulates (effect not stated) CSTF2T by phosphorylation [Matsuoka 2007, PMID 17525332]
- Downstream: ATM regulates (effect not stated) SCFD1 by phosphorylation [Matsuoka 2007, PMID 17525332]
- Downstream: ATM regulates (effect not stated) KIF13B by phosphorylation [Matsuoka 2007, PMID 17525332]
- Downstream: ATM regulates (effect not stated) KIAA1107 by phosphorylation [Matsuoka 2007, PMID 17525332]
- Downstream: ATM regulates (effect not stated) SMG1 by phosphorylation [Matsuoka 2007, PMID 17525332]
- Downstream: ATM regulates (effect not stated) PDS5B by phosphorylation [Matsuoka 2007, PMID 17525332]
- Downstream: ATM regulates (effect not stated) CLASP2 by phosphorylation. Shelly [Matsuoka 2007, PMID 17525332]
- Downstream: ATM regulates (effect not stated) ZC3H13 by phosphorylation [Matsuoka 2007, PMID 17525332]
- Downstream: ATM regulates (effect not stated) RBM34 by phosphorylation [Matsuoka 2007, PMID 17525332]
- Downstream: ATM regulates (effect not stated) PDXDC1 by phosphorylation [Matsuoka 2007, PMID 17525332]
- Downstream: ATM regulates (effect not stated) ZNF292 by phosphorylation [Matsuoka 2007, PMID 17525332]
- Downstream: ATM regulates (effect not stated) GPATCH8 by phosphorylation [Matsuoka 2007, PMID 17525332]
- Downstream: ATM regulates (effect not stated) RAD54L2 by phosphorylation [Matsuoka 2007, PMID 17525332]
- Downstream: ATM regulates (effect not stated) ANKLE2 by phosphorylation [Matsuoka 2007, PMID 17525332]
- Downstream: ATM regulates (effect not stated) ACIN1 by phosphorylation. Shelly [Matsuoka 2007, PMID 17525332]
- Downstream: ATM regulates (effect not stated) TPX2 by phosphorylation [Matsuoka 2007, PMID 17525332]
- Downstream: ATM regulates (effect not stated) SLC4A1AP by phosphorylation [Matsuoka 2007, PMID 17525332]
- Downstream: ATM regulates (effect not stated) NCBP2 by phosphorylation [Matsuoka 2007, PMID 17525332]
- Downstream: ATM regulates (effect not stated) RALY by phosphorylation [Matsuoka 2007, PMID 17525332]
- Downstream: ATM regulates (effect not stated) ANKRD26 by phosphorylation [Matsuoka 2007, PMID 17525332]
- Downstream: ATM regulates (effect not stated) SPEN by phosphorylation [Matsuoka 2007, PMID 17525332]
- Downstream: ATM regulates (effect not stated) PALLD by phosphorylation [Matsuoka 2007, PMID 17525332]
- Downstream: ATM regulates (effect not stated) KDM2A by phosphorylation [Matsuoka 2007, PMID 17525332]
- Downstream: ATM regulates (effect not stated) CEP131 by phosphorylation [Matsuoka 2007, PMID 17525332]
- Downstream: ATM regulates (effect not stated) PSIP1 by phosphorylation [Matsuoka 2007, PMID 17525332]
- Downstream: ATM regulates (effect not stated) BAZ2A by phosphorylation [Matsuoka 2007, PMID 17525332]
- Downstream: ATM regulates (effect not stated) WDHD1 by phosphorylation [Matsuoka 2007, PMID 17525332]
- Downstream: ATM regulates (effect not stated) ZHX1 by phosphorylation [Matsuoka 2007, PMID 17525332]
- Downstream: ATM regulates (effect not stated) HPS5 by phosphorylation [Matsuoka 2007, PMID 17525332]
- Downstream: ATM regulates (effect not stated) PNKP by phosphorylation. Shelly [Matsuoka 2007, PMID 17525332]
- Downstream: ATM regulates (effect not stated) GABARAPL2 by phosphorylation [Matsuoka 2007, PMID 17525332]
- Downstream: ATM regulates (effect not stated) COPZ1 by phosphorylation [Matsuoka 2007, PMID 17525332]
- Downstream: ATM regulates (effect not stated) HSPA4L by phosphorylation [Matsuoka 2007, PMID 17525332]
- Downstream: ATM regulates (effect not stated) SCAF8 by phosphorylation [Matsuoka 2007, PMID 17525332]
- Downstream: ATM regulates (effect not stated) CPSF6 by phosphorylation. Shelly [Matsuoka 2007, PMID 17525332]
- Downstream: ATM regulates (effect not stated) SNRNP27 by phosphorylation [Matsuoka 2007, PMID 17525332]
- Downstream: ATM regulates (effect not stated) KIF2C by phosphorylation [Matsuoka 2007, PMID 17525332]
- Downstream: ATM regulates (effect not stated) SF3B2 by phosphorylation. Shelly [Matsuoka 2007, PMID 17525332]
- Downstream: ATM regulates (effect not stated) TOPBP1 by phosphorylation [Yoo 2007, PMID 17446169] [Yoo 2009, PMID 19279141] [Matsuoka 2007, PMID 17525332]
- Downstream: ATM regulates (effect not stated) ATE1 by phosphorylation [Matsuoka 2007, PMID 17525332]
- Downstream: ATM regulates (effect not stated) OGFR by phosphorylation [Matsuoka 2007, PMID 17525332]
- Downstream: ATM regulates (effect not stated) DDX52 by phosphorylation [Matsuoka 2007, PMID 17525332]
- Downstream: ATM regulates (effect not stated) KAT7 by phosphorylation [Matsuoka 2007, PMID 17525332]
- Downstream: ATM regulates (effect not stated) NUDT5 by phosphorylation [Matsuoka 2007, PMID 17525332]
- Downstream: ATM activates (+) EIF4EBP1 by phosphorylation. S111 [Yang 2000, PMID 11146653]
- Downstream: ATM regulates (effect not stated) RPA2 by phosphorylation. Thr21 [Block 2004, PMID 14872059]
- Downstream: ATM regulates (effect not stated) MCM2 by phosphorylation. The 2nd and 3rd references are bazsed on Xenopus laevis [Matsuoka 2007, PMID 17525332] [Trenz 2008, PMID 18309293] [Yoo 2004, PMID 15448142]
- Downstream: ATM regulates (effect not stated) MCM3 by phosphorylation. Ser 535 [Cortez 2004, PMID 15210935]
- Downstream: ATM inhibits (-) CREB1 by phosphorylation [Shi 2004, PMID 15073328] [Matsuoka 2007, PMID 17525332]
- Downstream: ATM activates (+) AKT1 by phosphorylation. Akt is phosphorylated on S473. [Guinea Viniegra 2004, PMID 15546863]
- Downstream: ATM regulates (effect not stated) TRIM28 by phosphorylation
- Downstream: ATM regulates (effect not stated) DDX24 by phosphorylation [Matsuoka 2007, PMID 17525332]
- Downstream: ATM regulates (effect not stated) TIGAR by phosphorylation [Matsuoka 2007, PMID 17525332]
- Downstream: ATM regulates (effect not stated) INPP5E by phosphorylation [Matsuoka 2007, PMID 17525332]
- Downstream: ATM regulates (effect not stated) POLE4 by phosphorylation [Matsuoka 2007, PMID 17525332]
- Downstream: ATM regulates (effect not stated) FMN2 by phosphorylation [Matsuoka 2007, PMID 17525332]
- Downstream: ATM regulates (effect not stated) RAD18 by phosphorylation [Matsuoka 2007, PMID 17525332]
- Downstream: ATM regulates (effect not stated) UBQLN4 by phosphorylation [Matsuoka 2007, PMID 17525332]
- Downstream: ATM regulates (effect not stated) SMARCAD1 by phosphorylation [Matsuoka 2007, PMID 17525332]
- Downstream: ATM regulates (effect not stated) PRDM10 by phosphorylation [Matsuoka 2007, PMID 17525332]
- Downstream: ATM regulates (effect not stated) UTP3 by phosphorylation [Matsuoka 2007, PMID 17525332]
- Downstream: ATM regulates (effect not stated) NUP107 by phosphorylation [Matsuoka 2007, PMID 17525332]
- Downstream: ATM regulates (effect not stated) ZNF608 by phosphorylation [Matsuoka 2007, PMID 17525332]
- Downstream: ATM regulates (effect not stated) INTS2 by phosphorylation [Matsuoka 2007, PMID 17525332]
- Downstream: ATM regulates (effect not stated) ISY1 by phosphorylation [Matsuoka 2007, PMID 17525332]
- Downstream: ATM regulates (effect not stated) PLEKHG1 by phosphorylation [Matsuoka 2007, PMID 17525332]
- Downstream: ATM regulates (effect not stated) ZNF624 by phosphorylation [Matsuoka 2007, PMID 17525332]
- Downstream: ATM regulates (effect not stated) BEGAIN by phosphorylation [Matsuoka 2007, PMID 17525332]
- Downstream: ATM regulates (effect not stated) NUFIP2 by phosphorylation [Matsuoka 2007, PMID 17525332]
- Downstream: ATM regulates (effect not stated) KLHL42 by phosphorylation [Matsuoka 2007, PMID 17525332]
- Downstream: ATM regulates (effect not stated) ZBTB2 by phosphorylation [Matsuoka 2007, PMID 17525332]
- Downstream: ATM regulates (effect not stated) LRFN1 by phosphorylation [Matsuoka 2007, PMID 17525332]
- Downstream: ATM regulates (effect not stated) ZNF462 by phosphorylation [Matsuoka 2007, PMID 17525332]
- Downstream: ATM regulates (effect not stated) LSM2 by phosphorylation [Matsuoka 2007, PMID 17525332]
- Downstream: ATM regulates (effect not stated) SINHCAF by phosphorylation [Matsuoka 2007, PMID 17525332]
- Downstream: ATM regulates (effect not stated) PRODH2 by phosphorylation [Matsuoka 2007, PMID 17525332]
- Downstream: ATM regulates (effect not stated) NHSL3 by phosphorylation [Matsuoka 2007, PMID 17525332]
- Downstream: ATM regulates (effect not stated) CCAR2 by phosphorylation. Shelly [Matsuoka 2007, PMID 17525332]
- Downstream: ATM regulates (effect not stated) ALS2 by phosphorylation [Matsuoka 2007, PMID 17525332]
- Downstream: ATM regulates (effect not stated) CCDC90B by phosphorylation [Matsuoka 2007, PMID 17525332]
- Downstream: ATM regulates (effect not stated) AASDHPPT by phosphorylation [Matsuoka 2007, PMID 17525332]
- Downstream: ATM regulates (effect not stated) LGR6 by phosphorylation [Matsuoka 2007, PMID 17525332]
- Downstream: ATM regulates (effect not stated) FIGNL1 by phosphorylation [Matsuoka 2007, PMID 17525332]
- Downstream: ATM regulates (effect not stated) CLSPN by phosphorylation [Matsuoka 2007, PMID 17525332]
- Downstream: ATM regulates (effect not stated) FKBPL by phosphorylation [Matsuoka 2007, PMID 17525332]
- Downstream: ATM regulates (effect not stated) ZNF335 by phosphorylation [Matsuoka 2007, PMID 17525332]
- Downstream: ATM regulates (effect not stated) CHTF18 by phosphorylation [Matsuoka 2007, PMID 17525332]
- Downstream: ATM regulates (effect not stated) BCORL1 by phosphorylation [Matsuoka 2007, PMID 17525332]
- Downstream: ATM regulates (effect not stated) RIC8A by phosphorylation [Matsuoka 2007, PMID 17525332]
- Downstream: ATM regulates (effect not stated) ZNF106 by phosphorylation [Matsuoka 2007, PMID 17525332]
- Downstream: ATM regulates (effect not stated) NUCKS1 by phosphorylation [Matsuoka 2007, PMID 17525332]
- Downstream: ATM regulates (effect not stated) ZNF574 by phosphorylation [Matsuoka 2007, PMID 17525332]
- Downstream: ATM regulates (effect not stated) TUT1 by phosphorylation [Matsuoka 2007, PMID 17525332]
- Downstream: ATM regulates (effect not stated) RBM15 by phosphorylation [Matsuoka 2007, PMID 17525332]
- Downstream: ATM regulates (effect not stated) KRI1 by phosphorylation [Matsuoka 2007, PMID 17525332]
- Downstream: ATM regulates (effect not stated) DCLRE1B by phosphorylation [Matsuoka 2007, PMID 17525332]
- Downstream: ATM regulates (effect not stated) WNK1 by phosphorylation [Matsuoka 2007, PMID 17525332]
- Downstream: ATM regulates (effect not stated) MARCKSL1 by phosphorylation [Matsuoka 2007, PMID 17525332]
- Downstream: ATM regulates (effect not stated) PHACTR4 by phosphorylation [Matsuoka 2007, PMID 17525332]
- Downstream: ATM regulates (effect not stated) LBHD1 by phosphorylation [Matsuoka 2007, PMID 17525332]
- Downstream: ATM regulates (effect not stated) PHF23 by phosphorylation [Matsuoka 2007, PMID 17525332]
- Downstream: ATM regulates (effect not stated) ZBTB10 by phosphorylation [Matsuoka 2007, PMID 17525332]
- Downstream: ATM regulates (effect not stated) NKAP by phosphorylation [Matsuoka 2007, PMID 17525332]
- Downstream: ATM regulates (effect not stated) FYCO1 by phosphorylation [Matsuoka 2007, PMID 17525332]
- Downstream: ATM regulates (effect not stated) LENG1 by phosphorylation [Matsuoka 2007, PMID 17525332]
- Downstream: ATM regulates (effect not stated) CHPF by phosphorylation [Matsuoka 2007, PMID 17525332]
- Downstream: ATM inhibits (-) the regulation of BAX by TRIM28 by phosphorylation, acting on TRIM28 [Li 2007, PMID 17942393]
- Downstream: ATM inhibits (-) the regulation of BBC3 by TRIM28 by phosphorylation, acting on TRIM28 [Li 2007, PMID 17942393]
- Downstream: ATM inhibits (-) the regulation of CDKN1A by TRIM28 by phosphorylation, acting on TRIM28 [Li 2007, PMID 17942393]
- Downstream: ATM inhibits (-) the regulation of GADD45A by TRIM28 by phosphorylation, acting on TRIM28 [Li 2007, PMID 17942393]
- Downstream: ATM inhibits (-) the regulation of PMAIP1 by TRIM28 by phosphorylation, acting on TRIM28 [Li 2007, PMID 17942393]
- Downstream: ATM inhibits (-) the regulation of ABL1 by BRCA1 by phosphorylation, acting on BRCA1 [Yang 2003, PMID 12919958]
- Downstream: ATM activates (+) TP53BP1 by phosphorylation [Lee 2009, PMID 18996087] [Matsuoka 2007, PMID 17525332] [Riches 2008, PMID 18644834]
- Downstream: ATM regulates (effect not stated) WDR44 by phosphorylation [Matsuoka 2007, PMID 17525332]
- Downstream: ATM regulates (effect not stated) SHLD2 by phosphorylation [Matsuoka 2007, PMID 17525332]
- Downstream: ATM regulates (effect not stated) DDX56 by phosphorylation [Matsuoka 2007, PMID 17525332]
- Downstream: ATM regulates (effect not stated) PPP1R12C by phosphorylation [Matsuoka 2007, PMID 17525332]
- Downstream: ATM regulates (effect not stated) SIX4 by phosphorylation [Matsuoka 2007, PMID 17525332]
- Downstream: ATM regulates (effect not stated) RSF1 by phosphorylation [Matsuoka 2007, PMID 17525332]
- Downstream: ATM regulates (effect not stated) TERF2IP by phosphorylation [Matsuoka 2007, PMID 17525332]
- Downstream: ATM regulates (effect not stated) PHAX by phosphorylation [Matsuoka 2007, PMID 17525332]
- Downstream: ATM regulates (effect not stated) NLE1 by phosphorylation [Matsuoka 2007, PMID 17525332]
- Downstream: ATM regulates (effect not stated) ETAA1 by phosphorylation [Matsuoka 2007, PMID 17525332]
- Downstream: ATM regulates (effect not stated) RAPGEF6 by phosphorylation [Matsuoka 2007, PMID 17525332]
- Downstream: ATM regulates (effect not stated) ARID4B by phosphorylation [Matsuoka 2007, PMID 17525332]
- Downstream: ATM regulates (effect not stated) UIMC1 by phosphorylation [Matsuoka 2007, PMID 17525332]
- Downstream: ATM regulates (effect not stated) DNAJB11 by phosphorylation [Matsuoka 2007, PMID 17525332]
- Downstream: ATM regulates (effect not stated) LUC7L3 by phosphorylation [Matsuoka 2007, PMID 17525332]
- Downstream: ATM regulates (effect not stated) RNF138 by phosphorylation [Matsuoka 2007, PMID 17525332]
- Downstream: ATM regulates (effect not stated) GINS2 by phosphorylation [Matsuoka 2007, PMID 17525332]
- Downstream: ATM regulates (effect not stated) LUC7L2 by phosphorylation [Matsuoka 2007, PMID 17525332]
- Downstream: ATM regulates (effect not stated) TRMT6 by phosphorylation [Matsuoka 2007, PMID 17525332]
- Downstream: ATM regulates (effect not stated) DTL by phosphorylation [Matsuoka 2007, PMID 17525332]
- Downstream: ATM regulates (effect not stated) FBXW7 by phosphorylation [Matsuoka 2007, PMID 17525332]
- Downstream: ATM regulates (effect not stated) MCM10 by phosphorylation [Matsuoka 2007, PMID 17525332]
- Downstream: ATM regulates (effect not stated) ASXL2 by phosphorylation [Matsuoka 2007, PMID 17525332]
- Downstream: ATM regulates (effect not stated) RAVER2 by phosphorylation [Matsuoka 2007, PMID 17525332]
- Downstream: ATM regulates (effect not stated) PPP6R3 by phosphorylation [Matsuoka 2007, PMID 17525332]
- Downstream: ATM regulates (effect not stated) PSPC1 by phosphorylation [Matsuoka 2007, PMID 17525332]
- Downstream: ATM regulates (effect not stated) PBRM1 by phosphorylation [Matsuoka 2007, PMID 17525332]
- Downstream: ATM regulates (effect not stated) NKAPD1 by phosphorylation [Matsuoka 2007, PMID 17525332]
- Downstream: ATM activates (+) FANCI by phosphorylation [Matsuoka 2007, PMID 17525332] [Smogorzewska 2007, PMID 17412408]
- Downstream: ATM regulates (effect not stated) RFWD3 by phosphorylation [Matsuoka 2007, PMID 17525332]
- Downstream: ATM regulates (effect not stated) HEATR1 by phosphorylation [Matsuoka 2007, PMID 17525332]
- Downstream: ATM regulates (effect not stated) WRAP53 by phosphorylation [Matsuoka 2007, PMID 17525332]
- Downstream: ATM regulates (effect not stated) PRPF38B by phosphorylation [Matsuoka 2007, PMID 17525332]
- Downstream: ATM regulates (effect not stated) AGGF1 by phosphorylation [Matsuoka 2007, PMID 17525332]
- Downstream: ATM regulates (effect not stated) OXR1 by phosphorylation [Matsuoka 2007, PMID 17525332]
- Downstream: ATM regulates (effect not stated) TIPIN by phosphorylation [Matsuoka 2007, PMID 17525332]
- Downstream: ATM regulates (effect not stated) SSH3 by phosphorylation [Matsuoka 2007, PMID 17525332]
- Downstream: ATM regulates (effect not stated) SPDL1 by phosphorylation [Matsuoka 2007, PMID 17525332]
- Downstream: ATM regulates (effect not stated) NSMCE4A by phosphorylation [Matsuoka 2007, PMID 17525332]
- Downstream: ATM regulates (effect not stated) ENAH by phosphorylation [Matsuoka 2007, PMID 17525332]
- Downstream: ATM regulates (effect not stated) CCAR1 by phosphorylation. Shelly [Matsuoka 2007, PMID 17525332]
- Downstream: ATM regulates (effect not stated) FOXJ2 by phosphorylation [Matsuoka 2007, PMID 17525332]
- Downstream: ATM regulates (effect not stated) BDP1 by phosphorylation [Matsuoka 2007, PMID 17525332]
- Downstream: ATM regulates (effect not stated) UBAP2 by phosphorylation [Matsuoka 2007, PMID 17525332]
- Downstream: ATM regulates (effect not stated) GPRC5C by phosphorylation [Matsuoka 2007, PMID 17525332]
- Downstream: ATM regulates (effect not stated) RCC2 by phosphorylation [Matsuoka 2007, PMID 17525332]
- Downstream: ATM regulates (effect not stated) NSMCE3 by phosphorylation [Matsuoka 2007, PMID 17525332]
- Downstream: ATM regulates (effect not stated) RNF20 by phosphorylation [Matsuoka 2007, PMID 17525332]
- Downstream: ATM regulates (effect not stated) METTL3 by phosphorylation [Matsuoka 2007, PMID 17525332]
- Downstream: ATM regulates (effect not stated) ZFP64 by phosphorylation [Matsuoka 2007, PMID 17525332]
- Downstream: ATM regulates (effect not stated) ZCCHC8 by phosphorylation [Matsuoka 2007, PMID 17525332]
- Downstream: ATM regulates (effect not stated) YEATS2 by phosphorylation [Matsuoka 2007, PMID 17525332]
- Downstream: ATM regulates (effect not stated) PACS1 by phosphorylation [Matsuoka 2007, PMID 17525332]
- Downstream: ATM regulates (effect not stated) ZNF280C by phosphorylation [Matsuoka 2007, PMID 17525332]
- Downstream: ATM regulates (effect not stated) CHD7 by phosphorylation [Matsuoka 2007, PMID 17525332]
- Downstream: ATM regulates (effect not stated) SLF2 by phosphorylation [Matsuoka 2007, PMID 17525332]
- Downstream: ATM regulates (effect not stated) ATF7IP by phosphorylation [Matsuoka 2007, PMID 17525332]
- Downstream: ATM regulates (effect not stated) NSUN5 by phosphorylation [Matsuoka 2007, PMID 17525332]
- Downstream: ATM regulates (effect not stated) POLR3E by phosphorylation [Matsuoka 2007, PMID 17525332]
- Downstream: ATM inhibits (-) MDM2 by phosphorylation [Khosravi R 1999, PMID 10611322] [Cheng 2009, PMID 19816404]
- Downstream: ATM regulates (effect not stated) ESCO1 by phosphorylation [Matsuoka 2007, PMID 17525332]
- Downstream: ATM regulates (effect not stated) MYSM1 by phosphorylation [Matsuoka 2007, PMID 17525332]
- Downstream: ATM regulates (effect not stated) OSBPL6 by phosphorylation [Matsuoka 2007, PMID 17525332]
- Downstream: ATM regulates (effect not stated) KCTD12 by phosphorylation [Matsuoka 2007, PMID 17525332]
- Downstream: ATM regulates (effect not stated) LRRC42 by phosphorylation [Matsuoka 2007, PMID 17525332]
- Downstream: ATM regulates (effect not stated) CNTROB by phosphorylation [Matsuoka 2007, PMID 17525332]
- Downstream: ATM regulates (effect not stated) AEBP2 by phosphorylation [Matsuoka 2007, PMID 17525332]
- Downstream: ATM regulates (effect not stated) KRABD2 by phosphorylation [Matsuoka 2007, PMID 17525332]
- Downstream: ATM regulates (effect not stated) IZUMO2 by phosphorylation [Matsuoka 2007, PMID 17525332]
- Downstream: ATM regulates (effect not stated) RPTN by phosphorylation [Matsuoka 2007, PMID 17525332]
- Downstream: ATM regulates (effect not stated) ZNF787 by phosphorylation [Matsuoka 2007, PMID 17525332]
- Downstream: ATM regulates (effect not stated) C7orf57 by phosphorylation [Matsuoka 2007, PMID 17525332]
- Downstream: ATM regulates (effect not stated) DOCK11 by phosphorylation [Matsuoka 2007, PMID 17525332]
- Downstream: ATM regulates (effect not stated) FSAF1 by phosphorylation [Matsuoka 2007, PMID 17525332]
- Downstream: ATM regulates (effect not stated) C5orf24 by phosphorylation [Matsuoka 2007, PMID 17525332]
- Downstream: ATM regulates (effect not stated) FAM76B by phosphorylation [Matsuoka 2007, PMID 17525332]
- Downstream: ATM regulates (effect not stated) CPNE8 by phosphorylation [Matsuoka 2007, PMID 17525332]
- Downstream: ATM regulates (effect not stated) RIMS4 by phosphorylation [Matsuoka 2007, PMID 17525332]
- Downstream: ATM regulates (effect not stated) ZNF280B by phosphorylation [Matsuoka 2007, PMID 17525332]
- Downstream: ATM regulates (effect not stated) DOCK7 by phosphorylation [Matsuoka 2007, PMID 17525332]
- Downstream: ATM regulates (effect not stated) CNOT12 by phosphorylation [Matsuoka 2007, PMID 17525332]
- Downstream: ATM regulates (effect not stated) PNPT1 by phosphorylation [Matsuoka 2007, PMID 17525332]
- Downstream: ATM regulates (effect not stated) CCDC120 by phosphorylation [Matsuoka 2007, PMID 17525332]
- Downstream: ATM regulates (effect not stated) ZFYVE19 by phosphorylation [Matsuoka 2007, PMID 17525332]
- Downstream: ATM regulates (effect not stated) PWWP3A by phosphorylation [Matsuoka 2007, PMID 17525332]
- Downstream: ATM regulates (effect not stated) TCEAL3 by phosphorylation [Matsuoka 2007, PMID 17525332]
- Downstream: ATM regulates (effect not stated) CEP95 by phosphorylation [Matsuoka 2007, PMID 17525332]
- Downstream: ATM regulates (effect not stated) ZNF830 by phosphorylation [Matsuoka 2007, PMID 17525332]
- Downstream: ATM regulates (effect not stated) ALKBH8 by phosphorylation [Matsuoka 2007, PMID 17525332]
- Downstream: ATM regulates (effect not stated) VPS26B by phosphorylation [Matsuoka 2007, PMID 17525332]
- Downstream: ATM regulates (effect not stated) CFAP36 by phosphorylation [Matsuoka 2007, PMID 17525332]
- Downstream: ATM regulates (effect not stated) CADPS2 by phosphorylation [Matsuoka 2007, PMID 17525332]
- Downstream: ATM regulates (effect not stated) FNIP1 by phosphorylation [Matsuoka 2007, PMID 17525332]
- Downstream: ATM regulates (effect not stated) HELB by phosphorylation [Matsuoka 2007, PMID 17525332]
- Downstream: ATM regulates (effect not stated) ARMC6 by phosphorylation [Matsuoka 2007, PMID 17525332]
- Downstream: ATM regulates (effect not stated) ZC3HAV1L by phosphorylation [Matsuoka 2007, PMID 17525332]
- Downstream: ATM regulates (effect not stated) METTL18 by phosphorylation [Matsuoka 2007, PMID 17525332]
- Downstream: ATM regulates (effect not stated) SAAL1 by phosphorylation [Matsuoka 2007, PMID 17525332]
- Downstream: ATM regulates (effect not stated) ADAT3 by phosphorylation [Matsuoka 2007, PMID 17525332]
- Downstream: ATM regulates (effect not stated) USF3 by phosphorylation [Matsuoka 2007, PMID 17525332]
- Downstream: ATM regulates (effect not stated) JMJD1C by phosphorylation [Matsuoka 2007, PMID 17525332]
- Downstream: ATM regulates (effect not stated) FAM171A1 by phosphorylation [Matsuoka 2007, PMID 17525332]
- Downstream: ATM regulates (effect not stated) LRWD1 by phosphorylation [Matsuoka 2007, PMID 17525332]
- Downstream: ATM regulates (effect not stated) ZNRF2 by phosphorylation [Matsuoka 2007, PMID 17525332]
- Downstream: ATM regulates (effect not stated) STXBP4 by phosphorylation [Matsuoka 2007, PMID 17525332]
- Downstream: ATM regulates (effect not stated) CDC26 by phosphorylation [Matsuoka 2007, PMID 17525332]
- Downstream: ATM regulates (effect not stated) ZDHHC20 by phosphorylation [Matsuoka 2007, PMID 17525332]
- Downstream: ATM regulates (effect not stated) PRR14L by phosphorylation [Matsuoka 2007, PMID 17525332]
- Downstream: ATM regulates (effect not stated) RALGAPA1 by phosphorylation [Matsuoka 2007, PMID 17525332]
- Downstream: ATM regulates (effect not stated) UBN2 by phosphorylation [Matsuoka 2007, PMID 17525332]
- Downstream: ATM regulates (effect not stated) BRWD3 by phosphorylation [Matsuoka 2007, PMID 17525332]
- Downstream: ATM regulates (effect not stated) TSSK4 by phosphorylation [Matsuoka 2007, PMID 17525332]
- Downstream: ATM regulates (effect not stated) TSEN54 by phosphorylation [Matsuoka 2007, PMID 17525332]
- Downstream: ATM regulates (effect not stated) PHYHD1 by phosphorylation [Matsuoka 2007, PMID 17525332]
- Downstream: ATM regulates (effect not stated) BOD1L1 by phosphorylation [Matsuoka 2007, PMID 17525332] [Bennetzen 2010, PMID 20164059]
- Downstream: ATM regulates (effect not stated) SIMC1 by phosphorylation [Matsuoka 2007, PMID 17525332]
- Downstream: ATM regulates (effect not stated) MAST4 by phosphorylation [Matsuoka 2007, PMID 17525332]
- Downstream: ATM regulates (effect not stated) ZSCAN22 by phosphorylation [Matsuoka 2007, PMID 17525332]
- Downstream: ATM regulates (effect not stated) ATP11C by phosphorylation [Matsuoka 2007, PMID 17525332]
- Downstream: ATM regulates (effect not stated) CEP128 by phosphorylation [Matsuoka 2007, PMID 17525332]
- Downstream: ATM regulates (effect not stated) ARK2N by phosphorylation [Matsuoka 2007, PMID 17525332]
- Downstream: ATM regulates (effect not stated) ZNF420 by phosphorylation [Matsuoka 2007, PMID 17525332]
- Downstream: ATM regulates (effect not stated) AMOT by phosphorylation [Matsuoka 2007, PMID 17525332]
- Downstream: ATM regulates (effect not stated) MARVELD2 by phosphorylation [Matsuoka 2007, PMID 17525332]
- Downstream: ATM regulates (effect not stated) TCEAL6 by phosphorylation [Matsuoka 2007, PMID 17525332]
- Downstream: ATM regulates (effect not stated) SIK1 by phosphorylation [Matsuoka 2007, PMID 17525332]
- Downstream: ATM regulates (effect not stated) LIPI by phosphorylation [Matsuoka 2007, PMID 17525332]
- Downstream: ATM regulates (effect not stated) SGO2 by phosphorylation [Matsuoka 2007, PMID 17525332]
- Downstream: ATM regulates (effect not stated) PUS10 by phosphorylation [Matsuoka 2007, PMID 17525332]
- Downstream: ATM regulates (effect not stated) SDE2 by phosphorylation [Matsuoka 2007, PMID 17525332]
- Downstream: ATM regulates (effect not stated) ZFPM1 by phosphorylation [Matsuoka 2007, PMID 17525332]
- Downstream: ATM regulates (effect not stated) ZNF600 by phosphorylation [Matsuoka 2007, PMID 17525332]
- Downstream: ATM regulates (effect not stated) TMEM192 by phosphorylation [Matsuoka 2007, PMID 17525332]
- Downstream: ATM regulates (effect not stated) TIGD4 by phosphorylation [Matsuoka 2007, PMID 17525332]
- Downstream: ATM regulates (effect not stated) UBR1 by phosphorylation [Matsuoka 2007, PMID 17525332]
- Downstream: ATM regulates (effect not stated) ZFC3H1 by phosphorylation [Matsuoka 2007, PMID 17525332]
- Downstream: ATM regulates (effect not stated) PWWP2B by phosphorylation [Matsuoka 2007, PMID 17525332]
- Downstream: ATM regulates (effect not stated) DCP2 by phosphorylation [Matsuoka 2007, PMID 17525332]
- Downstream: ATM regulates (effect not stated) HDGFL2 by phosphorylation [Matsuoka 2007, PMID 17525332] [Bennetzen 2010, PMID 20164059]
- Downstream: ATM activates (+) ATMIN by phosphorylation. In Vitro - but a more detailed paper will come soon [McNees 2005, PMID 15933716] [Jurado 2010, PMID 20975950]
- Downstream: ATM regulates (effect not stated) CCDC8 by phosphorylation [Matsuoka 2007, PMID 17525332]
- Downstream: ATM regulates (effect not stated) MAML2 by phosphorylation [Matsuoka 2007, PMID 17525332]
- Downstream: ATM regulates (effect not stated) ZNF397 by phosphorylation [Matsuoka 2007, PMID 17525332]
- Downstream: ATM regulates (effect not stated) TUBB6 by phosphorylation [Matsuoka 2007, PMID 17525332]
- Downstream: ATM regulates (effect not stated) ZC3H8 by phosphorylation [Matsuoka 2007, PMID 17525332]
- Downstream: ATM regulates (effect not stated) CARD19 by phosphorylation [Matsuoka 2007, PMID 17525332]
- Downstream: ATM regulates (effect not stated) ABRAXAS1 by phosphorylation [Matsuoka 2007, PMID 17525332]
- Downstream: ATM regulates (effect not stated) PHF6 by phosphorylation [Matsuoka 2007, PMID 17525332]
- Downstream: ATM regulates (effect not stated) POLDIP3 by phosphorylation [Matsuoka 2007, PMID 17525332]
- Downstream: ATM regulates (effect not stated) RIOK1 by phosphorylation [Matsuoka 2007, PMID 17525332]
- Downstream: ATM regulates (effect not stated) HASPIN by phosphorylation [Matsuoka 2007, PMID 17525332]
- Downstream: ATM regulates (effect not stated) RHNO1 by phosphorylation [Matsuoka 2007, PMID 17525332]
- Downstream: ATM regulates (effect not stated) CDCA3 by phosphorylation [Matsuoka 2007, PMID 17525332]
- Downstream: ATM regulates (effect not stated) SF3B5 by phosphorylation [Matsuoka 2007, PMID 17525332]
- Downstream: ATM regulates (effect not stated) TSEN2 by phosphorylation [Matsuoka 2007, PMID 17525332]
- Downstream: ATM regulates (effect not stated) ARHGAP39 by phosphorylation [Matsuoka 2007, PMID 17525332]
- Downstream: ATM regulates (effect not stated) IQCN by phosphorylation [Matsuoka 2007, PMID 17525332]
- Downstream: ATM regulates (effect not stated) PLEKHO2 by phosphorylation [Matsuoka 2007, PMID 17525332]
- Downstream: ATM regulates (effect not stated) RUFY1 by phosphorylation [Matsuoka 2007, PMID 17525332]
- Downstream: ATM regulates (effect not stated) SIKE1 by phosphorylation [Matsuoka 2007, PMID 17525332]
- Downstream: ATM regulates (effect not stated) CENPT by phosphorylation [Matsuoka 2007, PMID 17525332]
- Downstream: ATM regulates (effect not stated) SPG11 by phosphorylation [Matsuoka 2007, PMID 17525332]
- Downstream: ATM regulates (effect not stated) METTL8 by phosphorylation [Matsuoka 2007, PMID 17525332]
- Downstream: ATM regulates (effect not stated) ZC3H14 by phosphorylation. Shelly [Matsuoka 2007, PMID 17525332]
- Downstream: ATM regulates (effect not stated) QSER1 by phosphorylation [Matsuoka 2007, PMID 17525332]
- Downstream: ATM regulates (effect not stated) MAP9 by phosphorylation [Matsuoka 2007, PMID 17525332]
- Downstream: ATM regulates (effect not stated) PHC3 by phosphorylation [Matsuoka 2007, PMID 17525332]
- Downstream: ATM regulates (effect not stated) ATAD5 by phosphorylation [Matsuoka 2007, PMID 17525332]
- Downstream: ATM regulates (effect not stated) CCDC82 by phosphorylation [Matsuoka 2007, PMID 17525332]
- Downstream: ATM regulates (effect not stated) EHMT1 by phosphorylation [Matsuoka 2007, PMID 17525332]
- Downstream: ATM regulates (effect not stated) KCTD17 by phosphorylation [Matsuoka 2007, PMID 17525332]
- Downstream: ATM regulates (effect not stated) SNIP1 by phosphorylation [Matsuoka 2007, PMID 17525332]
- Downstream: ATM activates (+) CHEK1 by phosphorylation. At the beginning of this reaction, 1 molecule of 'ATP', and 1 molecule of 'Chk1' are present. At the end of this reaction, 1 molecule of 'phospho-Chk1', and 1 molecule of 'ADP' are present.

This reaction takes place in the 'nucleus' and  is mediated by the 'kinase activity' of 'phospho-ATM (Ser 1981)'.
Generated from Reactome catalysis kinase_activity_of_phospho_ATM__Ser_1981___nucleoplasm_2 and reaction Phosphorylation and activation of CHK1 by ATM(Phosphorylation_and_activation_of_CHK1_by_ATM) [Kastan 2000, PMID 11252893] [Matsuoka 2007, PMID 17525332]
- Downstream: ATM regulates (effect not stated) CEP97 by phosphorylation [Matsuoka 2007, PMID 17525332]
- Downstream: ATM regulates (effect not stated) OBI1 by phosphorylation [Matsuoka 2007, PMID 17525332]
- Downstream: ATM activates (+) FANCD2 by phosphorylation [Shiloh Y 2003, PMID 12612651]
- Downstream: ATM regulates (effect not stated) PALB2 by phosphorylation [Matsuoka 2007, PMID 17525332]
- Downstream: ATM regulates (effect not stated) ZNF768 by phosphorylation [Matsuoka 2007, PMID 17525332]
- Downstream: ATM regulates (effect not stated) TBL1XR1 by phosphorylation [Matsuoka 2007, PMID 17525332]
- Downstream: ATM regulates (effect not stated) PARP8 by phosphorylation [Matsuoka 2007, PMID 17525332]
- Interacts with: TTI1 (IP) [PMID 20427287, 20810650]; MLH1 [PMID 10783165]; TP53 (IP) [PMID 10864201, 16713569]; TERF1 (Y2H) [PMID 17145710]; NBN (IP) [PMID 17429352]; ABL1 (Y2H) [PMID 17145710]; FOXO3 [PMID 18344987]; SWI/SNF (IP) [PMID 19805520]; TTT [PMID 20810650]; AP1B1 (IP) [PMID 18534819]; TDP1 [PMID 19851285]; ATMIN (Y2H) [PMID 17525732, 18728389]; MDC1 (Y2H) [PMID 17145710]; AATF (Y2H) [PMID 17145710]; IKBKG (IP) [PMID 18583959]; PPP1CC (Y2H) [PMID 17145710]; PPP1CA (Y2H) [PMID 17145710]; PPP5C [PMID 18772547]; ACTL6A [PMID 16141325]; H2AX [PMID 16858402]; PER1 (IP) [PMID 16678109]